MNXR136212: isotetradecanoyl-1-acylglycerol-3-phosphate O-acyltransferase

Reaction: fa1coa + 1-isotetradecanoyl-sn-glycerol 3-phosphate = 1,2-diisotetradecanoyl-sn-glycerol 3-phosphate + CoA
Not balanced or not checked.
Compounds:
- fa1coa (MNXM5743; seedM:cpd11435)
- 1-isotetradecanoyl-sn-glycerol 3-phosphate (MNXM9623; seedM:cpd15673)
- 1,2-diisotetradecanoyl-sn-glycerol 3-phosphate (MNXM6583; seedM:cpd15679)
- CoA (MNXM727276; chebi:57287), C21H32N7O16P3S, charge -4, SMILES CC(C)(COP(=O)([O-])OP(=O)([O-])OC[C@H]1O[C@@H](N2C=NC3=C2N=CN=C3N)[C@H](O)[C@@H]1OP(=O)([O-])[O-])[C@@H](O)C(=O)NCCC(=O)NCCS
EC numbers: 2.3.1.51 (1-acylglycerol-3-phosphate O-acyltransferase)

The same reaction in each source database:
- ModelSEED rxn10216 (isotetradecanoyl-1-acylglycerol-3-phosphate O-acyltransferase): fa1coa + 1-isotetradecanoyl-sn-glycerol 3-phosphate = CoA + H+ + 1,2-diisotetradecanoyl-sn-glycerol 3-phosphate
